Dasatinib (part 2 of 2)
Homo sapiens, Comparative Toxicogenomics Database, MeSH D000069439

- 2-(2-amino-3-methoxyphenyl)-4H-1-benzopyran-4-one inhibits the reaction [Dasatinib results in increased phosphorylation of STAT1 protein] (PMID 23825585)
- Dasatinib results in increased phosphorylation of and affects the localization of STAT1 protein (PMID 23825585)
- U 0126 inhibits the reaction [Dasatinib results in increased phosphorylation of STAT1 protein] (PMID 23825585)
- Dasatinib binds to and results in decreased activity of TEC protein (PMID 17684099)
- Dasatinib inhibits the reaction [Lipopolysaccharides results in increased secretion of TNF protein] (PMID 17684099)
- Arsenic Trioxide inhibits the reaction [Dasatinib results in decreased expression of TP53 protein] (PMID 29266867)
- ZAP70 protein results in increased susceptibility to Dasatinib (PMID 18550857)

Effects on cell and tissue processes:
- [Arsenic Trioxide results in increased susceptibility to Dasatinib] which results in increased apoptotic process, in Blood, Cell Line, Tumor (PMID 29266867)
- ATF4 protein affects the reaction [[Arsenic Trioxide results in increased susceptibility to Dasatinib] which results in increased apoptotic process], in Blood, Cell Line, Tumor (PMID 29266867)
- [ATF4 protein affects the reaction [[Arsenic Trioxide results in increased susceptibility to Dasatinib] which results in increased apoptotic process]] which affects the cleavage of CASP3 protein, in Blood, Cell Line, Tumor (PMID 29266867)
- [ATF4 protein affects the reaction [[Arsenic Trioxide results in increased susceptibility to Dasatinib] which results in increased apoptotic process]] which affects the cleavage of CASP9 protein, in Blood, Cell Line, Tumor (PMID 29266867)
- [ATF4 protein affects the reaction [[Arsenic Trioxide results in increased susceptibility to Dasatinib] which results in increased apoptotic process]] which affects the cleavage of PARP1 protein, in Blood, Cell Line, Tumor (PMID 29266867)
- BBC3 protein affects the reaction [[Arsenic Trioxide results in increased susceptibility to Dasatinib] which results in increased apoptotic process], in Blood, Cell Line, Tumor (PMID 29266867)
- [BBC3 protein affects the reaction [[Arsenic Trioxide results in increased susceptibility to Dasatinib] which results in increased apoptotic process]] which affects the cleavage of CASP3 protein, in Blood, Cell Line, Tumor (PMID 29266867)
- [BBC3 protein affects the reaction [[Arsenic Trioxide results in increased susceptibility to Dasatinib] which results in increased apoptotic process]] which affects the cleavage of CASP9 protein, in Blood, Cell Line, Tumor (PMID 29266867)
- [BBC3 protein affects the reaction [[Arsenic Trioxide results in increased susceptibility to Dasatinib] which results in increased apoptotic process]] which affects the cleavage of PARP1 protein, in Blood, Cell Line, Tumor (PMID 29266867)
- CD40LG protein inhibits the reaction [Dasatinib promotes the reaction [fludarabine results in increased apoptotic process]], in Lymphocytes, Tumor Cells, Cultured (PMID 20634492)
- [Dasatinib co-treated with fludarabine] results in increased apoptotic process, in Lymphocytes, Cell Line, Tumor (PMID 18550857)
- [Dasatinib co-treated with KIT protein mutant form] results in increased apoptotic process, in Myeloid Cells, Cell Line, Tumor (PMID 20145167)
- [Dasatinib co-treated with Vorinostat] results in increased apoptotic process, in Myeloid Cells, Tumor Cells, Cultured (PMID 17020995)
- Dasatinib promotes the reaction [fludarabine results in increased apoptotic process], in Lymphocytes, Tumor Cells, Cultured (PMID 20634492)
- Dasatinib results in increased apoptotic process, in Lymphocytes, Tumor Cells, Cultured (PMID 18550857)
- Dasatinib results in increased apoptotic process, in Eosinophils, Cell Line, Tumor (PMID 18619723)
- Dasatinib results in increased apoptotic process, in K562 Cells (PMID 19100678)
- Dasatinib results in increased apoptotic process, in Mammary Glands, Human, Cell Line, Tumor (PMID 19398150)
- Dasatinib results in increased apoptotic process, in Leukocytes (PMID 20222756)
- Dasatinib results in increased apoptotic process, in Neuroglia, Cell Line, Tumor (PMID 20664932)
- Dasatinib results in increased apoptotic process, in Ovary, Cell Line, Tumor (PMID 20629079)
- Dasatinib results in increased apoptotic process, in Pancreatic Ducts, Cell Line, Tumor (PMID 20682659)
- Dasatinib results in increased apoptotic process, in Myeloid Cells, Tumor Cells, Cultured (PMID 17020995)
- Dasatinib results in increased apoptotic process, in HL-60 Cells (PMID 23825585)
- Dasatinib results in increased apoptotic process, in Blood, Cell Line, Tumor (PMID 29266867)
- [EGFR gene mutant form results in increased susceptibility to Dasatinib] which results in increased apoptotic process, in Lung, Cell Line, Tumor (PMID 16740687)
- ERN1 protein affects the reaction [[Arsenic Trioxide results in increased susceptibility to Dasatinib] which results in increased apoptotic process], in Blood, Cell Line, Tumor (PMID 29266867)
- [ERN1 protein affects the reaction [[Arsenic Trioxide results in increased susceptibility to Dasatinib] which results in increased apoptotic process]] which affects the cleavage of CASP3 protein, in Blood, Cell Line, Tumor (PMID 29266867)
- [ERN1 protein affects the reaction [[Arsenic Trioxide results in increased susceptibility to Dasatinib] which results in increased apoptotic process]] which affects the cleavage of CASP9 protein, in Blood, Cell Line, Tumor (PMID 29266867)
- [ERN1 protein affects the reaction [[Arsenic Trioxide results in increased susceptibility to Dasatinib] which results in increased apoptotic process]] which affects the cleavage of PARP1 protein, in Blood, Cell Line, Tumor (PMID 29266867)
- IGH gene mutant form inhibits the reaction [Dasatinib results in increased apoptotic process], in Lymphocytes, Tumor Cells, Cultured (PMID 18550857)
- MAPK8 protein affects the reaction [[Arsenic Trioxide results in increased susceptibility to Dasatinib] which results in increased apoptotic process], in Blood, Cell Line, Tumor (PMID 29266867)
- [MAPK8 protein affects the reaction [[Arsenic Trioxide results in increased susceptibility to Dasatinib] which results in increased apoptotic process]] which affects the cleavage of CASP3 protein, in Blood, Cell Line, Tumor (PMID 29266867)
- [MAPK8 protein affects the reaction [[Arsenic Trioxide results in increased susceptibility to Dasatinib] which results in increased apoptotic process]] which affects the cleavage of CASP9 protein, in Blood, Cell Line, Tumor (PMID 29266867)
- [MAPK8 protein affects the reaction [[Arsenic Trioxide results in increased susceptibility to Dasatinib] which results in increased apoptotic process]] which affects the cleavage of PARP1 protein, in Blood, Cell Line, Tumor (PMID 29266867)
- [MAPK8 protein affects the reaction [[Arsenic Trioxide results in increased susceptibility to Dasatinib] which results in increased apoptotic process]] which affects the expression of BBC3 protein, in Blood, Cell Line, Tumor (PMID 29266867)
- ZAP70 protein promotes the reaction [Dasatinib results in increased apoptotic process], in Lymphocytes, Tumor Cells, Cultured (PMID 18550857)
- AKT1 protein inhibits the reaction [Dasatinib results in increased autophagy], in Ovary, Cell Line, Tumor (PMID 20629079)
- AKT2 protein inhibits the reaction [Dasatinib results in increased autophagy], in Ovary, Cell Line, Tumor (PMID 20629079)
- Dasatinib results in increased autophagy, in Ovary, Cell Line, Tumor (PMID 20629079)
- [Dasatinib co-treated with EGFR gene] results in decreased cell cycle, in Lung, Cell Line, Tumor (PMID 16740687)
- Dasatinib results in decreased cell cycle, in Lung, Cell Line, Tumor (PMID 16740687)
- Dasatinib results in decreased cell cycle, in T-Lymphocytes, Cells, Cultured (PMID 17962511)
- Dasatinib results in decreased cell cycle, in Mammary Glands, Human, Cell Line, Tumor (PMID 19398150)
- Dasatinib results in decreased cell cycle, in Myeloid Cells, Cell Line, Tumor (PMID 20145167)
- Dasatinib results in decreased cell cycle, in Pancreatic Ducts, Cell Line, Tumor (PMID 20682659)
- [NVP-AEW541 co-treated with Dasatinib] results in increased cell death, in Neuroglia, Cell Line, Tumor (PMID 20664932)
- Dasatinib results in increased cell differentiation, in Granulocytes, Cell Line, Tumor (PMID 23825585)
- Dasatinib results in increased cell differentiation, in HL-60 Cells (PMID 23825585)
- STAT1 mutant form inhibits the reaction [Dasatinib results in increased cell differentiation], in HL-60 Cells (PMID 23825585)
- [Arsenic Trioxide results in increased susceptibility to Dasatinib] which results in decreased cell growth, in Blood, Cell Line, Tumor (PMID 29266867)
- Dasatinib results in decreased cell growth, in Blood, Cell Line, Tumor (PMID 29266867)
- [CPI-0610 co-treated with Dasatinib] results in decreased cell population proliferation, in Ovary, Cell Line, Tumor (PMID 32927276)
- Dasatinib affects the reaction [[IL3 protein co-treated with CSF2 protein co-treated with EPO protein] results in increased cell population proliferation], in Blood, Erythroid Precursor Cells (PMID 18717827)
- Dasatinib affects the reaction [[IL3 protein co-treated with CSF2 protein co-treated with EPO protein] results in increased cell population proliferation], in Blood, Myeloid Progenitor Cells (PMID 18717827)
- Dasatinib promotes the reaction [Cyclosporine results in decreased cell population proliferation], in T-Lymphocytes, Cells, Cultured (PMID 17962511)
- Dasatinib promotes the reaction [[rucaparib co-treated with CPI-0610] results in decreased cell population proliferation], in Ovary, Cell Line, Tumor (PMID 32927276)
- Dasatinib promotes the reaction [Sirolimus results in decreased cell population proliferation], in T-Lymphocytes, Cells, Cultured (PMID 17962511)
- Dasatinib results in decreased cell population proliferation, in T-Lymphocytes, Cells, Cultured (PMID 17962511)
- Dasatinib results in decreased cell population proliferation, in Neurons, Cell Line, Tumor (PMID 18202781)
- Dasatinib results in decreased cell population proliferation, in Bone and Bones, Cell Line, Tumor (PMID 18202781)
- Dasatinib results in decreased cell population proliferation, in Eosinophils, Cell Line, Tumor (PMID 18619723)
- Dasatinib results in decreased cell population proliferation, in Myeloid Cells, Cell Line, Tumor (PMID 20145167)
- Dasatinib results in decreased cell population proliferation, in Myeloid Cells, Tumor Cells, Cultured (PMID 20145167)
- Dasatinib results in decreased cell population proliferation, in Neuroglia, Cell Line, Tumor (PMID 20664932)
- Dasatinib results in decreased cell population proliferation, in Blood, Erythroid Precursor Cells (PMID 18717827)
- Dasatinib results in decreased cell population proliferation, in Lung, Fibroblasts (PMID 20579391)
- Dasatinib results in decreased cell population proliferation, in Pancreatic Ducts, Cell Line, Tumor (PMID 20682659)
- Dasatinib results in decreased cell population proliferation, in Colon, Cell Line, Tumor (PMID 21217777)
- Dasatinib results in increased cell population proliferation, in HL-60 Cells (PMID 23825585)
- [rucaparib co-treated with Dasatinib] results in decreased cell population proliferation, in Ovary, Cell Line, Tumor (PMID 32927276)
- Sirolimus promotes the reaction [Dasatinib results in decreased cell population proliferation], in Myeloid Cells, Cell Line, Tumor (PMID 20145167)
- Calcium deficiency inhibits the reaction [Dasatinib results in decreased cell redox homeostasis], in Erythrocytes (PMID 29803841)
- Dasatinib results in decreased cell redox homeostasis, in Erythrocyte Membrane (PMID 29803841)
- Dasatinib promotes the reaction [CPI-0610 results in decreased cellular metabolic process], in Ovary, Cell Line, Tumor (PMID 32927276)
- Dasatinib promotes the reaction [rucaparib results in decreased cellular metabolic process], in Ovary, Cell Line, Tumor (PMID 32927276)
- Dasatinib results in decreased cellular metabolic process, in Embryo, Mammalian, Neural Stem Cells, Cells, Cultured (PMID 31652400)
- Dasatinib results in decreased cellular metabolic process, in HEK293 Cells (PMID 38589558)
- Dasatinib inhibits the reaction [Allergens results in increased histamine secretion mediated by immunoglobulin], in Blood, Basophils (PMID 18180381)
- Dasatinib results in decreased histamine secretion mediated by immunoglobulin, in Basophils (PMID 17684099)
- Dasatinib results in decreased leukocyte mediated cytotoxicity, in T-Lymphocytes (PMID 18929568)
- Dasatinib results in decreased lymphocyte activation, in T-Lymphocytes, Cells, Cultured (PMID 17962511)
- Dasatinib results in decreased MAPK cascade, in Lymphocytes, Tumor Cells, Cultured (PMID 18550857)
- Dasatinib results in decreased MAPK cascade, in Pancreatic Ducts, Cell Line, Tumor (PMID 20682659)
- Dasatinib results in increased necroptotic process, in Embryo, Mammalian, Myocytes, Cardiac, Cell Line (PMID 30086328)
- HMGB1 protein affects the reaction [Dasatinib results in increased necroptotic process], in Embryo, Mammalian, Myocytes, Cardiac, Cell Line (PMID 30086328)
- necrostatin-1 inhibits the reaction [Dasatinib results in increased necroptotic process], in Embryo, Mammalian, Myocytes, Cardiac, Cell Line (PMID 30086328)
- RIPK3 protein affects the reaction [Dasatinib results in increased necroptotic process], in Embryo, Mammalian, Myocytes, Cardiac, Cell Line (PMID 30086328)
- [Benzoates analog results in increased susceptibility to Dasatinib] which results in increased negative regulation of cell population proliferation, in Myeloid Cells, Cell Line, Tumor (PMID 29472718)
- Dasatinib results in increased negative regulation of cell population proliferation, in HL-60 Cells (PMID 29803841)
- Dasatinib results in increased negative regulation of cell population proliferation, in Hep G2 Cells (PMID 29803841)
- Dasatinib results in increased negative regulation of cell size, in Erythrocytes (PMID 29803841)
- 2-(2-amino-3-methoxyphenyl)-4H-1-benzopyran-4-one inhibits the reaction [Dasatinib results in increased negative regulation of mitotic cell cycle], in HL-60 Cells (PMID 23825585)
- 2-(2-amino-3-methoxyphenyl)-4H-1-benzopyran-4-one inhibits the reaction [Dasatinib results in increased negative regulation of mitotic cell cycle], in Granulocytes, Cell Line, Tumor (PMID 23825585)
- Dasatinib results in increased negative regulation of mitotic cell cycle, in HL-60 Cells (PMID 23825585)
- Dasatinib results in increased negative regulation of mitotic cell cycle, in Granulocytes, Cell Line, Tumor (PMID 23825585)
- Dasatinib results in increased negative regulation of protein tyrosine kinase activity, in HL-60 Cells (PMID 29803841)
- Dasatinib results in increased negative regulation of protein tyrosine kinase activity, in Hep G2 Cells (PMID 29803841)
- Dasatinib results in increased negative regulation of protein tyrosine kinase activity, in Erythrocytes (PMID 29803841)
- Dasatinib results in increased positive regulation of cell death, in Skin, Cell Line, Tumor (PMID 23125191)
- MSMO1 protein inhibits the reaction [Dasatinib results in increased positive regulation of cell death], in Skin, Cell Line, Tumor (PMID 23125191)
- NSDHL protein inhibits the reaction [Dasatinib results in increased positive regulation of cell death], in Skin, Cell Line, Tumor (PMID 23125191)
- Calcium deficiency inhibits the reaction [Dasatinib results in increased positive regulation of cytosolic calcium ion concentration], in Erythrocytes (PMID 29803841)
- Dasatinib results in increased positive regulation of cytosolic calcium ion concentration, in Erythrocytes (PMID 29803841)
- Calcium deficiency inhibits the reaction [Dasatinib results in increased positive regulation of erythrocyte apoptotic process], in Erythrocytes (PMID 29803841)
- Dasatinib results in increased positive regulation of erythrocyte apoptotic process, in Erythrocytes (PMID 29803841)
- Dasatinib results in increased positive regulation of membrane permeability, in Erythrocyte Membrane (PMID 29803841)
- Dasatinib results in decreased positive regulation of protein import into nucleus, in Pluripotent Stem Cells, Cells, Cultured (PMID 24154490)
- Dasatinib affects regulation of mitochondrial membrane potential, in Lymphocytes, Tumor Cells, Cultured (PMID 18550857)
- Dasatinib results in decreased regulation of mitochondrial membrane potential, in Lymphocytes, Tumor Cells, Cultured (PMID 18550857)
- [Arsenic Trioxide affects response to antineoplastic agent] which affects the susceptibility to Dasatinib, in Myeloid Progenitor Cells, Cell Line, Tumor (PMID 33070465)
- [Sirolimus results in increased response to antineoplastic agent] which results in increased susceptibility to Dasatinib, in Myeloid Progenitor Cells, Cell Line, Tumor (PMID 33070465)
- Dasatinib results in decreased sarcomere organization, in Pluripotent Stem Cells, Myocytes, Cardiac (PMID 31533062)
- Dasatinib results in decreased thyroid hormone transport, in Madin Darby Canine Kidney Cells (PMID 28119167)
